# Relaxin-3 receptor 2 (gene RXFP4, UniProt Q7TQP4, HMDBP13672); also called RLN3 receptor 2, G-protein coupled receptor 100, Insulin-like peptide INSL5 receptor, Relaxin family peptide receptor 4

Organism: Mus musculus
Specific function: High affinity receptor for INSL5. Also acts as receptor for RLN3/relaxin-3, as well as bradykinin and kallidin. Binding of the ligand inhibit cAMP accumulation (By similarity).
Domains: 7tm_1 (PF00001)

## Pathways
Neuroactive ligand-receptor interaction (map04080); Relaxin signaling pathway (map04926)

## Associated metabolites
Kallidin

## Gene Ontology
Biological process: positive regulation of feeding behavior; neuropeptide signaling pathway
Cellular component: integral to plasma membrane
Molecular function: G-protein coupled peptide receptor activity

## References
PMID 14623098, PMID 12679517